guanine and guanosine salvage (PWY-6620)

Organism: Pseudomonas aeruginosa PAO1
Source: PAMDB

Proteins
probable purine/pyrimidine phosphoribosyl transferase (PA4645)

Metabolites
phosphate; guanosine; alpha-D-ribose-1-phosphate; diphosphate; GMP; guanine; 5-phospho-alpha-D-ribose+1-diphosphate